A compound

## Properties
- Formula: C16H9N4O9S2. 3Na
- Exact mass: 533.9504
- Mol weight: 534.37

The compound described above: Tartrazine
KEGG compound C07574
Also called: Acid Yellow 23; Food yellow No.4

## Cross-references
- CAS: 1934-21-0
- PubChem: 9777
- ChEBI: 9405
- NIKKAJI: J3.689G
